Alzheimer's disease alters oligodendrocytic glycolytic and ketolytic gene expression
Alzheimer's disease alters oligodendrocytic glycolytic and ketolytic gene expression. Erin R. Saito, et al. Alzheimers Dement. 2021 Sep;17(9):1474-1486. PMC8410881, F1

Glycolytic genes analyzed and their roles in brain glucose metabolism—insulin signaling (A) and glycolysis (B). Insulin controls the uptake of glucose via the insulin signaling pathway, which involves activation of the insulin receptor (INSR), phosphorylation of insulin receptor substrates (IRS1, IRS2), and the subsequent translocation of insulin‐sensitive GLUT4 transporters to the plasma membrane (A). Glucose is transported into blood‐brain barrier epithelia, neurons, and glia through GLUT transporters (GLUT1, GLUT2, GLUT4) into the cytoplasm, where it is metabolized to pyruvate in glycolysis, transported into the mitochondrial matrix, and converted to acetyl coenzyme A for tricarboxylic acid cycle oxidation (B)

Automatic matches of the figure's words to Homo sapiens gene names (unchecked): RS1, INSR, HK2, HK1, GPI, PFKM, PFKP, ALDOA, PKM
